Curated chemical-gene interactions, Comparative Toxicogenomics Database (part 1 of 3)
Organism: Rattus norvegicus

The compound results in increased expression of mRNA:
- Akr7a3, Bcl2, Ccl2, Cdkn2b, Gstm1, Mmp12, Ptgs2, Serpine1 (PMID 22687991)
- Cyp2e1, Cyp2j3, Cyp4a1, Cyp4f4, Nppa, Nppb (PMID 19969063)
- Gsta5, Gstm2, Gstm4, Nox4, Ugt1a1 (PMID 19695238)
- Abcc3, Cyp2a1, Cyp2d1, Gstp1 (PMID 19118567)
- Akr7a2, Cyp1b1, Gpx2 (PMID 19389873)
- Abcc1, Abcc2 (PMID 11752103)
- Cyp1a1, Cyp1a2 (PMID 10463385)
- Gsta2, UGT1A6 (PMID 12883083)
- Polk, Polr2a (PMID 23026235)
- Aldh3a1 (PMID 1416978)
- Cyp2b1 (PMID 15607757)
- Nqo1 (PMID 17069994)
- Ugt2b (PMID 20607812)

The compound results in decreased expression of mRNA:
- Abcc2, Cyp2b2, Cyp2c7, Esr1, Nr1i2 (PMID 20607812)
- A2m, Ccnd1, Pla2g1b, Rplp0 (PMID 12883083)
- Ahr, Prl, Tgfb1 (PMID 22975028)
- Cdkn1a, Cebpa (PMID 19389873)
- Sult1a1, Sult2a1 (PMID 9566755)
- Cyp3a23-3a1 (PMID 19041297)

The compound results in increased expression of protein:
- Gsta3, Gsta4, Gsta5, Gstm3, Gstp1 (PMID 9794803)
- Akr7a2, Gpx2, Hdac1, Pcna (PMID 19389873)
- Cyp1a1, Cyp1a2 (PMID 10463385)
- Cyp1b1 (PMID 25929820)
- Cyp2b1 (PMID 15588932)
- Hmox1 (PMID 21295105)
- Ptgs2 (PMID 22687991)

The compound results in increased activity of protein:
- Cyp1a1, Cyp1a2 (PMID 10463385)
- Cyp2b1, Cyp2b2 (PMID 16054776)
- Cyp3a2, Cyp3a23-3a1 (PMID 26880746)
- Nqo1 (PMID 16906435)

The compound results in decreased expression of protein:
- Cdkn1a, Cebpa (PMID 19389873)

The compound binds to protein:
- Ahr (PMID 17431010)

The compound results in increased expression of:
- Cyp1a1 (PMID 15744758)

The compound results in increased phosphorylation of protein:
- Mdm2 (PMID 26558467)

Interactions in context:
- [Diethylnitrosamine co-treated with the compound] results in decreased expression of A1BG mRNA (PMID 18164116)
- [Diethylnitrosamine co-treated with the compound] results in increased expression of A3GALT2 mRNA (PMID 18164116)
- [Diethylnitrosamine co-treated with the compound] results in decreased expression of ABCC9 mRNA (PMID 18164116)
- [Diethylnitrosamine co-treated with the compound] results in increased expression of ABCG1 mRNA (PMID 18164116)
- [Diethylnitrosamine co-treated with the compound] results in increased expression of ACACB mRNA (PMID 18164116)
- [Diethylnitrosamine co-treated with the compound] results in decreased expression of ACAP2 mRNA (PMID 18164116)
- [Diethylnitrosamine co-treated with the compound] results in increased expression of ACAT2 mRNA (PMID 18164116)
- [Diethylnitrosamine co-treated with the compound] results in decreased expression of ACBD3 mRNA (PMID 18164116)
- [Diethylnitrosamine co-treated with the compound] results in decreased expression of ACE mRNA (PMID 18164116)
- [Diethylnitrosamine co-treated with the compound] results in decreased expression of ACOT1 mRNA (PMID 18164116)
- [Diethylnitrosamine co-treated with the compound] results in increased expression of ACSL3 mRNA (PMID 18164116)
- [Diethylnitrosamine co-treated with the compound] results in increased expression of ACVRL1 mRNA (PMID 18164116)
- [Diethylnitrosamine co-treated with the compound] results in increased expression of ADCY3 mRNA (PMID 18164116)
- [Diethylnitrosamine co-treated with the compound] results in decreased expression of ADCY8 mRNA (PMID 18164116)
- [Diethylnitrosamine co-treated with the compound] results in increased expression of ADGRG1 mRNA (PMID 18164116)
- [Diethylnitrosamine co-treated with the compound] results in increased expression of ADGRG2 mRNA (PMID 18164116)
- [Diethylnitrosamine co-treated with the compound] results in decreased expression of ADRB3 mRNA (PMID 18164116)
- [Diethylnitrosamine co-treated with the compound] results in decreased expression of AGXT mRNA (PMID 18164116)
- AHR protein promotes the reaction [the compound results in increased expression of CYP1A1 mRNA] (PMID 11752103)
- alpha-naphthoflavone promotes the reaction [the compound results in decreased expression of AHR mRNA] (PMID 22975028)
- the compound binds to and results in increased activity of AHR protein (PMID 20634293)
- the compound inhibits the reaction [Tetrachlorodibenzodioxin binds to AHR protein] (PMID 3005314)
- [Diethylnitrosamine co-treated with the compound] results in increased expression of AHRR mRNA (PMID 18164116)
- [Diethylnitrosamine co-treated with the compound] results in increased expression of AKR1B8 mRNA (PMID 18164116)
- [Diethylnitrosamine co-treated with the compound] results in decreased expression of AKR1C18 mRNA (PMID 18164116)
- [Diethylnitrosamine co-treated with the compound] results in increased expression of AKR1E1 mRNA (PMID 18164116)
- [Diethylnitrosamine co-treated with the compound] results in increased expression of AKR7A3 mRNA (PMID 18164116)
- [Diethylnitrosamine co-treated with the compound] results in increased expression of ALAS2 mRNA (PMID 18164116)
- [Diethylnitrosamine co-treated with the compound] results in increased expression of ALDH1A1 mRNA (PMID 21295105)
- [Diethylnitrosamine co-treated with the compound] results in increased expression of ALDH3A1 mRNA (PMID 18164116)
- [Diethylnitrosamine co-treated with the compound] results in increased expression of ALDH3B1 mRNA (PMID 18164116)
- [Diethylnitrosamine co-treated with the compound] results in increased expression of ALPL mRNA (PMID 18164116)
- [Diethylnitrosamine co-treated with the compound] results in increased expression of AMPD3 mRNA (PMID 18164116)
- [Diethylnitrosamine co-treated with the compound] results in increased expression of ANP32A mRNA (PMID 18164116)
- [Diethylnitrosamine co-treated with the compound] results in increased expression of ANXA1 mRNA (PMID 18164116)
- [Diethylnitrosamine co-treated with the compound] results in increased expression of ANXA5 mRNA (PMID 18164116)
- [Diethylnitrosamine co-treated with the compound] results in increased expression of ANXA8 mRNA (PMID 18164116)
- [Diethylnitrosamine co-treated with the compound] results in decreased expression of APCS mRNA (PMID 18164116)
- [Diethylnitrosamine co-treated with the compound] results in increased expression of APLN mRNA (PMID 18164116)
- [Diethylnitrosamine co-treated with the compound] results in decreased expression of APOA4 mRNA (PMID 18164116)
- [Diethylnitrosamine co-treated with the compound] results in decreased expression of APOM mRNA (PMID 18164116)
- [Diethylnitrosamine co-treated with the compound] results in increased expression of ARHGEF2 mRNA (PMID 18164116)
- [Diethylnitrosamine co-treated with the compound] results in decreased expression of ARL3 mRNA (PMID 18164116)
- [Diethylnitrosamine co-treated with the compound] results in increased expression of ARRDC2 mRNA (PMID 18164116)
- [Diethylnitrosamine co-treated with the compound] results in decreased expression of ATP2B2 mRNA (PMID 18164116)
- [Diethylnitrosamine co-treated with the compound] results in decreased expression of ATP5F1B protein (PMID 28903497)
- [Piperonyl Butoxide co-treated with the compound] results in decreased expression of ATP5F1B protein (PMID 28903497)
- [Diethylnitrosamine co-treated with the compound] results in increased expression of ATXN10 mRNA (PMID 18164116)
- [Diethylnitrosamine co-treated with the compound] results in decreased expression of AVIL mRNA (PMID 18164116)
- [Diethylnitrosamine co-treated with the compound] results in increased expression of B3GALNT1 mRNA (PMID 18164116)
- [Diethylnitrosamine co-treated with the compound] results in increased expression of BASP1 mRNA (PMID 18164116)
- [Diethylnitrosamine co-treated with the compound] results in increased expression of BCL2 mRNA (PMID 21295105)
- [Diethylnitrosamine co-treated with the compound] results in increased expression of BEX3 mRNA (PMID 18164116)
- [Diethylnitrosamine co-treated with the compound] results in increased expression of BEX4 mRNA (PMID 18164116)
- [Diethylnitrosamine co-treated with the compound] results in increased expression of BHLHE41 mRNA (PMID 18164116)
- [Diethylnitrosamine co-treated with the compound] results in increased expression of BIRC5 mRNA (PMID 18164116)
- [Diethylnitrosamine co-treated with the compound] results in increased expression of BLNK mRNA (PMID 18164116)
- [Diethylnitrosamine co-treated with the compound] results in decreased expression of BMAL1 mRNA (PMID 18164116)
- [Diethylnitrosamine co-treated with the compound] results in increased expression of BOK mRNA (PMID 18164116)
- [Diethylnitrosamine co-treated with the compound] results in increased expression of BSPRY mRNA (PMID 18164116)
- [Diethylnitrosamine co-treated with the compound] results in increased expression of BTG3 mRNA (PMID 18164116)
- [Diethylnitrosamine co-treated with the compound] results in increased expression of CA2 mRNA (PMID 18164116)
- [Diethylnitrosamine co-treated with the compound] results in decreased expression of CA3 mRNA (PMID 18164116)
- [Diethylnitrosamine co-treated with the compound] results in decreased expression of CAB39L mRNA (PMID 18164116)
- [Diethylnitrosamine co-treated with the compound] results in increased expression of CACNA2D1 mRNA (PMID 18164116)
- [Diethylnitrosamine co-treated with the compound] results in decreased expression of CACNG5 mRNA (PMID 18164116)
- [Diethylnitrosamine co-treated with the compound] results in increased expression of CAR11 mRNA (PMID 18164116)
- the compound inhibits the reaction [Doxorubicin results in increased activity of CASP3 protein] (PMID 21947872)
- [Diethylnitrosamine co-treated with the compound] results in increased expression of CAV mRNA (PMID 18164116)
- [Diethylnitrosamine co-treated with the compound] results in increased expression of CBLC mRNA (PMID 18164116)
- [Diethylnitrosamine co-treated with the compound] results in increased expression of CCKBR mRNA (PMID 18164116)
- [Diethylnitrosamine co-treated with the compound] results in increased expression of CCL2 mRNA (PMID 21295105)
- isoquercitrin inhibits the reaction [[Diethylnitrosamine co-treated with the compound] results in increased expression of CCL2 mRNA] (PMID 21295105)
- [Diethylnitrosamine co-treated with the compound] results in increased expression of CCL21B mRNA (PMID 18164116)
- [Diethylnitrosamine co-treated with the compound] results in decreased expression of CCL6 mRNA (PMID 18164116)
- [Diethylnitrosamine co-treated with the compound] results in increased expression of CCN1 mRNA (PMID 18164116)
- [Diethylnitrosamine co-treated with the compound] results in increased expression of CCN2 mRNA (PMID 18164116)
- [Diethylnitrosamine co-treated with the compound] results in increased expression of CCN5 mRNA (PMID 18164116)
- [Diethylnitrosamine co-treated with the compound] results in increased expression of CCNA2 mRNA (PMID 18164116)
- [Diethylnitrosamine co-treated with the compound] results in increased expression of CCNB1 mRNA (PMID 18164116)
- [Diethylnitrosamine co-treated with the compound] results in increased expression of CCT3 mRNA (PMID 18164116)
- [Diethylnitrosamine co-treated with the compound] results in increased expression of CD24 mRNA (PMID 18164116)
- [Diethylnitrosamine co-treated with the compound] results in increased expression of CD276 mRNA (PMID 18164116)
- [Diethylnitrosamine co-treated with the compound] results in increased expression of CD38 mRNA (PMID 18164116)
- [Diethylnitrosamine co-treated with the compound] results in decreased expression of CD47 mRNA (PMID 18164116)
- [Diethylnitrosamine co-treated with the compound] results in increased expression of CD48 mRNA (PMID 18164116)
- [Diethylnitrosamine co-treated with the compound] results in increased expression of CD52 mRNA (PMID 18164116)
- [Diethylnitrosamine co-treated with the compound] results in increased expression of CD63 mRNA (PMID 18164116)
- [Diethylnitrosamine co-treated with the compound] results in increased expression of CD9 mRNA (PMID 18164116)
- [Diethylnitrosamine co-treated with the compound] results in increased expression of CDC20 mRNA (PMID 18164116, 21295105)
- [Diethylnitrosamine co-treated with the compound] results in decreased expression of CDC42BPA mRNA (PMID 18164116)
- [Diethylnitrosamine co-treated with the compound] results in increased expression of CDCA8 mRNA (PMID 18164116)
- [Diethylnitrosamine co-treated with the compound] results in increased expression of CDH11 mRNA (PMID 18164116)
- [Diethylnitrosamine co-treated with the compound] results in increased expression of CDH13 mRNA (PMID 18164116)
- [Diethylnitrosamine co-treated with the compound] results in decreased expression of CDH17 mRNA (PMID 18164116)
- [Diethylnitrosamine co-treated with the compound] results in increased expression of CDH3 mRNA (PMID 18164116)
- [Diethylnitrosamine co-treated with the compound] results in increased expression of CDHR5 mRNA (PMID 18164116)
- [Diethylnitrosamine co-treated with the compound] results in increased expression of CDK1 mRNA (PMID 18164116)
- [Diethylnitrosamine co-treated with the compound] results in decreased expression of CDKN1A mRNA (PMID 18164116)
- [Diethylnitrosamine co-treated with the compound] results in increased expression of CDKN2B mRNA (PMID 21295105)
- isoquercitrin inhibits the reaction [[Diethylnitrosamine co-treated with the compound] results in increased expression of CDKN2B mRNA] (PMID 21295105)
- [Diethylnitrosamine co-treated with the compound] results in increased expression of CDR2 mRNA (PMID 18164116)
- [Diethylnitrosamine co-treated with the compound] results in decreased expression of CDX2 mRNA (PMID 18164116)
- [Diethylnitrosamine co-treated with the compound] results in increased expression of CEACAM1 mRNA (PMID 18164116)
- [Diethylnitrosamine co-treated with the compound] results in increased expression of CELA1 mRNA (PMID 18164116)
- [Diethylnitrosamine co-treated with the compound] results in increased expression of CELSR1 mRNA (PMID 18164116)
- [Diethylnitrosamine co-treated with the compound] results in decreased expression of CENPI mRNA (PMID 18164116)
- [Diethylnitrosamine co-treated with the compound] results in decreased expression of CES2A mRNA (PMID 18164116)
- [Diethylnitrosamine co-treated with the compound] results in decreased expression of CES2E mRNA (PMID 18164116)
- [Diethylnitrosamine co-treated with the compound] results in increased expression of CFAP45 mRNA (PMID 18164116)
- [Diethylnitrosamine co-treated with the compound] results in increased expression of CFDP1 mRNA (PMID 18164116)
- [Diethylnitrosamine co-treated with the compound] results in increased expression of CH25H mRNA (PMID 18164116)
- [Diethylnitrosamine co-treated with the compound] results in increased expression of CHDH mRNA (PMID 18164116)
- [Diethylnitrosamine co-treated with the compound] results in increased expression of CHPF mRNA (PMID 18164116)
- [Diethylnitrosamine co-treated with the compound] results in increased expression of CHRNB1 mRNA (PMID 18164116)
- [Diethylnitrosamine co-treated with the compound] results in decreased expression of CITED2 mRNA (PMID 18164116)
- [Diethylnitrosamine co-treated with the compound] results in decreased expression of CLCN5 mRNA (PMID 18164116)
- [Diethylnitrosamine co-treated with the compound] results in decreased expression of CLDN1 mRNA (PMID 18164116)
- [Diethylnitrosamine co-treated with the compound] results in increased expression of CLDN7 mRNA (PMID 18164116)
- [Diethylnitrosamine co-treated with the compound] results in decreased expression of CLPX mRNA (PMID 18164116)
- [Diethylnitrosamine co-treated with the compound] results in decreased expression of CLYBL mRNA (PMID 18164116)
- [Diethylnitrosamine co-treated with the compound] results in increased expression of CNN3 mRNA (PMID 18164116)
- [Diethylnitrosamine co-treated with the compound] results in increased expression of CNP1 mRNA (PMID 18164116)
- [Diethylnitrosamine co-treated with the compound] results in increased expression of COL16A1 mRNA (PMID 18164116)
- [Diethylnitrosamine co-treated with the compound] results in increased expression of COL18A1 mRNA (PMID 18164116)
- [Diethylnitrosamine co-treated with the compound] results in increased expression of COL1A1 mRNA (PMID 18164116, 20045035, 21295105)
- [Diethylnitrosamine co-treated with the compound] results in increased expression of COL27A1 mRNA (PMID 18164116)
- [Diethylnitrosamine co-treated with the compound] results in increased expression of COL4A1 mRNA (PMID 18164116)
- [Diethylnitrosamine co-treated with the compound] results in increased expression of COL6A2 mRNA (PMID 18164116)
- [Diethylnitrosamine co-treated with the compound] results in increased expression of COLEC12 mRNA (PMID 18164116)
- [Diethylnitrosamine co-treated with the compound] results in decreased expression of COQ8A mRNA (PMID 18164116)
- [Diethylnitrosamine co-treated with the compound] results in increased expression of COX6B2 mRNA (PMID 18164116)
- [Diethylnitrosamine co-treated with the compound] results in increased expression of CPE mRNA (PMID 18164116)
- [Diethylnitrosamine co-treated with the compound] results in increased expression of CPZ mRNA (PMID 18164116)
- [Diethylnitrosamine co-treated with the compound] results in decreased expression of CRAT mRNA (PMID 18164116)
- [Diethylnitrosamine co-treated with the compound] results in increased expression of CREM mRNA (PMID 18164116)
- [Diethylnitrosamine co-treated with the compound] results in decreased expression of CRISP2 mRNA (PMID 18164116)
- [Diethylnitrosamine co-treated with the compound] results in decreased expression of CROT mRNA (PMID 18164116)
- [Diethylnitrosamine co-treated with the compound] results in increased expression of CRYAB mRNA (PMID 18164116)
- [Diethylnitrosamine co-treated with the compound] results in increased expression of CSMD1 mRNA (PMID 18164116)
- [Diethylnitrosamine co-treated with the compound] results in decreased expression of CTSC mRNA (PMID 18164116)
- [Diethylnitrosamine co-treated with the compound] results in decreased expression of CUL5 mRNA (PMID 18164116)
- [Diethylnitrosamine co-treated with the compound] results in increased expression of CX3CL1 mRNA (PMID 18164116)
- [Diethylnitrosamine co-treated with the compound] results in decreased expression of CXCL11 mRNA (PMID 18164116)
- [Diethylnitrosamine co-treated with the compound] results in increased expression of CXCL16 mRNA (PMID 18164116)
- [Diethylnitrosamine co-treated with the compound] results in increased expression of CYGB mRNA (PMID 18164116)
- alpha-naphthoflavone promotes the reaction [the compound results in increased expression of CYP1A1 mRNA] (PMID 22975028)
- Amiodarone promotes the reaction [the compound results in increased expression of CYP1A1 mRNA] (PMID 20362646)
- the compound promotes the reaction [Diethylnitrosamine results in increased expression of CYP1A1 mRNA] (PMID 21295105)
- the compound results in increased expression of and results in increased activity of CYP1A1 protein (PMID 15958656)
- Curcumin inhibits the reaction [the compound results in increased activity of CYP1A1 protein] (PMID 12628514)
- [Diethylnitrosamine co-treated with the compound] results in increased expression of CYP1A1 mRNA (PMID 18164116, 20045035)
- [Diethylnitrosamine co-treated with the compound] results in increased expression of CYP1A1 protein (PMID 18164116)
- diphenyleneiodonium inhibits the reaction [the compound results in increased activity of CYP1A1 protein] (PMID 26880746)
- Drugs, Chinese Herbal inhibits the reaction [the compound results in increased activity of CYP1A1 protein] (PMID 16901605)
- Genistein inhibits the reaction [the compound results in increased activity of CYP1A1 protein] (PMID 12628514)
- lead nitrate inhibits the reaction [the compound results in increased expression of CYP1A1 protein] (PMID 8902619)
- [Phenobarbital co-treated with the compound] results in increased expression of CYP1A1 protein (PMID 30842367)
- Quercetin inhibits the reaction [the compound results in increased activity of CYP1A1 protein] (PMID 12628514)
- Resveratrol inhibits the reaction [the compound results in increased activity of CYP1A1 protein] (PMID 12628514)
- Silymarin inhibits the reaction [the compound results in increased activity of CYP1A1 protein] (PMID 12628514)
- Tamoxifen inhibits the reaction [the compound results in increased activity of CYP1A1 protein] (PMID 12628514)
- [2-amino-3,8-dimethylimidazo(4,5-f)quinoxaline co-treated with the compound] results in increased expression of CYP1A2 protein (PMID 20448087)
- the compound inhibits the reaction [Tetrachlorodibenzodioxin results in increased activity of CYP1A2 protein] (PMID 18493746)
- the compound results in increased expression of and results in increased activity of CYP1A2 protein (PMID 26827781)
- [Diethylnitrosamine co-treated with the compound] results in increased expression of CYP1A2 mRNA (PMID 18164116, 20045035)
- diphenyleneiodonium inhibits the reaction [the compound results in increased activity of CYP1A2 protein] (PMID 26880746)
- lead nitrate inhibits the reaction [the compound results in increased expression of CYP1A2 protein] (PMID 8902619)
- [Phenobarbital co-treated with the compound] results in increased expression of CYP1A2 protein (PMID 30842367)
- [Diethylnitrosamine co-treated with the compound] results in increased expression of CYP1B1 mRNA (PMID 18164116, 20045035)
- [Diethylnitrosamine co-treated with the compound] results in increased expression of CYP21A1 mRNA (PMID 18164116)
- [Diethylnitrosamine co-treated with the compound] results in increased expression of CYP26A1 mRNA (PMID 18164116)
- the compound inhibits the reaction [9,10-Dimethyl-1,2-benzanthracene results in increased activity of CYP2B1 protein] (PMID 16054776)
- the compound inhibits the reaction [9,10-Dimethyl-1,2-benzanthracene results in increased activity of CYP2B2 protein] (PMID 16054776)
- [Diethylnitrosamine co-treated with the compound] results in decreased expression of CYP2C mRNA (PMID 18164116)
- [Phenobarbital co-treated with the compound] results in decreased expression of CYP2C11 protein (PMID 30842367)
- [Diethylnitrosamine co-treated with the compound] results in increased expression of CYP2C23 mRNA (PMID 18164116)
- [Phenobarbital co-treated with the compound] results in increased expression of CYP2C6 protein (PMID 30842367)
- [Diethylnitrosamine co-treated with the compound] results in decreased expression of CYP2C7 mRNA (PMID 18164116)
- [Phenobarbital co-treated with the compound] results in decreased expression of CYP2E1 protein (PMID 30842367)
- [Diethylnitrosamine co-treated with the compound] results in decreased expression of CYP2U1 mRNA (PMID 18164116)
- [Diethylnitrosamine co-treated with the compound] results in decreased expression of CYP3A13 mRNA (PMID 18164116)
- [Diethylnitrosamine co-treated with the compound] results in decreased expression of CYP3A2 mRNA (PMID 18164116)
- diphenyleneiodonium inhibits the reaction [the compound results in increased activity of CYP3A2 protein] (PMID 26880746)
- [Phenobarbital co-treated with the compound] results in increased expression of CYP3A2 protein (PMID 30842367)
- diphenyleneiodonium inhibits the reaction [the compound results in increased activity of CYP3A23-3A1 protein] (PMID 26880746)
- [Phenobarbital co-treated with the compound] results in increased expression of CYP3A23-3A1 protein (PMID 30842367)
- [Diethylnitrosamine co-treated with the compound] results in increased expression of CYP3A62 mRNA (PMID 18164116)
- [Diethylnitrosamine co-treated with the compound] results in decreased expression of CYP4A8 mRNA (PMID 18164116)
- [Diethylnitrosamine co-treated with the compound] results in increased expression of CYP51 mRNA (PMID 18164116)
- [Diethylnitrosamine co-treated with the compound] results in increased expression of DBN1 mRNA (PMID 18164116)
- [Diethylnitrosamine co-treated with the compound] results in increased expression of DBP mRNA (PMID 18164116)
- [Diethylnitrosamine co-treated with the compound] results in increased expression of DCLK1 mRNA (PMID 18164116)
- [Diethylnitrosamine co-treated with the compound] results in increased expression of DIO2 mRNA (PMID 18164116)
- [Diethylnitrosamine co-treated with the compound] results in increased expression of DMBT1 mRNA (PMID 18164116)
- [Diethylnitrosamine co-treated with the compound] results in decreased expression of DNAH9 mRNA (PMID 18164116)
- [Diethylnitrosamine co-treated with the compound] results in increased expression of DNM1 mRNA (PMID 18164116)
- [Diethylnitrosamine co-treated with the compound] results in increased expression of DNM1L mRNA (PMID 18164116)
- [Diethylnitrosamine co-treated with the compound] results in decreased expression of DOCK9 mRNA (PMID 18164116)
- [Diethylnitrosamine co-treated with the compound] results in increased expression of DPEP1 mRNA (PMID 18164116)
- [Diethylnitrosamine co-treated with the compound] results in increased expression of DPP7 mRNA (PMID 18164116)
- [Diethylnitrosamine co-treated with the compound] results in increased expression of DTNB mRNA (PMID 18164116)

Compound: beta-Naphthoflavone (MeSH D019324)
